Receptor: CLV1
Organism: Arabidopsis thaliana
Protein name: Receptor protein kinase CLAVATA1

Ligands in cell-cell communication lists:
1. CLE1 (CLAVATA3/ESR (CLE)-related protein 1): listed by PlantPhoneDB; from STRING
2. CLE12 (CLAVATA3/ESR (CLE)-related protein 12): listed by PlantPhoneDB; from STRING
3. CLE13 (CLAVATA3/ESR (CLE)-related protein 13): listed by PlantPhoneDB; from STRING
4. CLE19 (CLAVATA3/ESR (CLE)-related protein 19): listed by PlantPhoneDB; from STRING
5. CLE2 (CLAVATA3/ESR (CLE)-related protein 2): listed by PlantPhoneDB; from STRING; from BIOGRID; from literature
6. CLE26 (CLAVATA3/ESR (CLE)-related protein 26): listed by PlantPhoneDB; from STRING
7. CLE3 (CLAVATA3/ESR (CLE)-related protein 3): listed by PlantPhoneDB; from STRING
8. CLE40 (CLAVATA3/ESR (CLE)-related protein 40): listed by PlantPhoneDB; from STRING; from literature
9. CLE41 (CLAVATA3/ESR (CLE)-related protein 41): listed by PlantPhoneDB; from STRING
10. CLE42 (CLAVATA3/ESR (CLE)-related protein 42): listed by PlantPhoneDB; from STRING
11. CLE44 (CLAVATA3/ESR (CLE)-related protein 44): listed by PlantPhoneDB; from STRING
12. CLE9 (CLAVATA3/ESR (CLE)-related protein 9): listed by PlantPhoneDB; from STRING
13. CLV3 (Protein CLAVATA 3): listed by PlantPhoneDB; from STRING; from BIOGRID; from interactome2.0; from literature